Reaction: UDP + Amylose = UDP-alpha-D-glucose + amylose(n-1) + H2O
Not balanced or not checked.
Compounds:
- UDP (MNXM1102128; chebi:58223), C9H11N2O12P2, charge -3, SMILES O=C1C=CN([C@@H]2O[C@H](COP(=O)([O-])OP(=O)([O-])[O-])[C@@H](O)[C@H]2O)C(=O)N1
- Amylose (MNXM727744; seedM:cpd11735), C6H10O5*2, charge 0, SMILES [*]O[C@H]1O[C@H](CO)[C@@H]([*])[C@H](O)[C@H]1O
- UDP-alpha-D-glucose (MNXM1364019; chebi:58885), C15H22N2O17P2, charge -2, SMILES O=C1C=CN([C@@H]2O[C@H](COP(=O)([O-])OP(=O)([O-])O[C@H]3O[C@H](CO)[C@@H](O)[C@H](O)[C@H]3O)[C@@H](O)[C@H]2O)C(=O)N1
- amylose(n-1) (MNXM7062; seedM:cpd16143)
- H2O (WATER; mnx:WATER), H2O, charge 0, SMILES [H]O[H]

The same reaction in each source database:
- ModelSEED: H2O + UDP-glucose + amylose(n-1) = UDP + H+ + Amylose

Names: glycogen (starch) synthase; GLYGS

Source identifiers: ModelSEED rxn10383
MetaNetX MNXR144728
